Candidate Homo sapiens genes, from OCR of the figure and alias matching: AKR1B1, PGF, PGD

Caption: Involvement of AKR1B1 in pathophysiology. AKR1B1 catalyzes the first step in the polyol pathway transforming glucose into sorbitol using NADPH as cofactor. Under hyperglycemic conditions increased sorbitol and NADPH consumption lead to osmotic and oxidative stress, respectively, that can contribute to diabetic complications. AKR1B1 metabolizes drugs leading to inactivation and chemoresistance and/or to the generation of toxic metabolites. In addition, AKR1B1 can metabolize PGH2 yielding PGF2α, which may regulate PGE2 production. Transformation of reactive aldehydes or their GSH-conjugates by AKR1B1 can generate species that perpetuate inflammation and may be involved in allergic responses. The interactions of AKR1B1 with drug metabolism, oxidative stress, inflammation an allergic reactions support its consideration in studies of drug hypersensitivity.
Paper: Detoxifying Enzymes at the Cross-Roads of Inflammation, Oxidative Stress, and Drug Hypersensitivity: Role of Glutathione Transferase P1-1 and Aldose Reductase. Francisco J. Sánchez-Gómez, et al. Front Pharmacol. 2016;7:237. PMC4973429, Figure 2
Pathway figure: Involvement of AKR1B1 in pathophysiology
